Organism: Coccidioides posadasii (strain C735) (Valley fever fungus)

Sub-pathway: acetoacetate and fumarate from L-phenylalanine
Step 3 of 6: 4-hydroxyphenylpyruvate dioxygenase, gene TCRP, UniProt P0CW94, EC 1.13.11.27
  3-(4-hydroxyphenyl)pyruvate + O2 = homogentisate + CO2 [RHEA:16189]
  Cofactors: Fe cation

Pathway: L-phenylalanine degradation (amino-acid degradation) in Coccidioides posadasii (strain C735) (Valley fever fungus).
